V-type proton ATPase subunit d 2 (gene ATP6V0D2, UniProt Q2KJB6, BMDBP00737)

Organism: Bos taurus
Type: enzyme
General function: Energy production and conversion
Specific function: Subunit of the integral membrane V0 complex of vacuolar ATPase. Vacuolar ATPase is responsible for acidifying a variety of intracellular compartments in eukaryotic cells, thus providing most of the energy required for transport processes in the vacuolar system. May play a role in coupling of proton transport and ATP hydrolysis (By similarity).

Associated metabolites:
Hydrogen